Type: protein family
Organism: Homo sapiens

Curated causal relations that act on it:
- IGF1 (Insulin-like growth factor 1) up-regulates [this protein family] (indirect).
  Evidence (PMID 10448861; Mus musculus, C2C12 cell, satellite cell, muscle, skeletal muscle, myotube; inferred from 70% of family members): Treatment with igf-1 or insulin and dexamethasone mobilizes intracellular calcium, activates the ca2+/calmodulin-dependent phosphatase calcineurin, and induces the nuclear translocation of the transcription factor nf-atc1.
- CALM1 (Calmodulin-1) up-regulates [this protein family] by binding.
  Evidence (PMID 11796223; Homo sapiens; inferred from 70% of family members): Calcium-bound calmodulin associates with calcineurin (cn), releasing the phosphatase from the repressive effects on an autoinhibitory domain.
- CALM2 (Calmodulin-2) up-regulates [this protein family] by binding.
  Evidence (PMID 11796223; Homo sapiens; inferred from 70% of family members): Calcium-bound calmodulin associates with calcineurin (cn), releasing the phosphatase from the repressive effects on an autoinhibitory domain.
- CALM3 (Calmodulin-3) up-regulates [this protein family] by binding.
  Evidence (PMID 11796223; Homo sapiens; inferred from 70% of family members): Calcium-bound calmodulin associates with calcineurin (cn), releasing the phosphatase from the repressive effects on an autoinhibitory domain.
- DLL1 (Delta-like protein 1) up-regulates the activity of [this protein family] by binding.
  Evidence (PMID 16140393; Homo sapiens, B-lymphocyte): Notch signaling is a highly conserved pathway involved in cell fate choice during development with Delta and Jagged constituting the two evolutionary conserved families of Notch ligands. These ligands are transmembrane proteins with conserved biochemical structure that share their receptors and signal through a common mechanism. Upon ligand binding Notch receptors are proteoliticaly cleaved, the intracellular domain of Notch (NICD) is released and translocated to the nucleus, where it activates target genes. In mammals, four receptors and five ligands have been described. Delta-1, Delta-3 and Delta-4 are homologues to Drosophila Delta and Jagged-1 and Jagged-2 to Drosophila Serrate.
- DLL3 (Delta-like protein 3) up-regulates the activity of [this protein family] by binding.
  Evidence (PMID 16140393; Homo sapiens, B-lymphocyte): Notch signaling is a highly conserved pathway involved in cell fate choice during development with Delta and Jagged constituting the two evolutionary conserved families of Notch ligands. These ligands are transmembrane proteins with conserved biochemical structure that share their receptors and signal through a common mechanism. Upon ligand binding Notch receptors are proteoliticaly cleaved, the intracellular domain of Notch (NICD) is released and translocated to the nucleus, where it activates target genes. In mammals, four receptors and five ligands have been described. Delta-1, Delta-3 and Delta-4 are homologues to Drosophila Delta and Jagged-1 and Jagged-2 to Drosophila Serrate.
- DLL4 (Delta-like protein 4) up-regulates the activity of [this protein family] by binding.
  Evidence (PMID 16140393; Homo sapiens, B-lymphocyte): Notch signaling is a highly conserved pathway involved in cell fate choice during development with Delta and Jagged constituting the two evolutionary conserved families of Notch ligands. These ligands are transmembrane proteins with conserved biochemical structure that share their receptors and signal through a common mechanism. Upon ligand binding Notch receptors are proteoliticaly cleaved, the intracellular domain of Notch (NICD) is released and translocated to the nucleus, where it activates target genes. In mammals, four receptors and five ligands have been described. Delta-1, Delta-3 and Delta-4 are homologues to Drosophila Delta and Jagged-1 and Jagged-2 to Drosophila Serrate.
- cyclosporin A (chemical) down-regulates [this protein family] by chemical inhibition.
  Evidence (PMID 15276472; Homo sapiens; inferred from 70% of family members): Calcineurin catalytic activity is inhibited by the immunosuppressive drugs cyclosporine and fk506 through complexes with immunophilin proteins.
- tacrolimus (anhydrous) (chemical) down-regulates [this protein family] by chemical inhibition.
  Evidence (PMID 15276472; Homo sapiens; inferred from 70% of family members): Calcineurin catalytic activity is inhibited by the immunosuppressive drugs cyclosporine and fk506 through complexes with immunophilin proteins.

Regulated entity: PP2B
Identifier: SIGNOR-PF18
Members: PPP3CB, PPP3CC, PPP3CA